MATR3: innate immunity interactions
Curated in InnateDB. Organism: Homo sapiens.

CDK2 physically associates with MATR3 (physical association). coimmunoprecipitation, embryonic stem cell line, PMID 21319273
EEB physically associates with MATR3 (physical association). anti bait coimmunoprecipitation, epithelial cell, prostate gland, PMID 24457600